Peptidoglycan recycling in Bacillus anthracis (strain A0248)

Class: Cell wall biogenesis

Member: Anhydro-N-acetylmuramic acid kinase, gene anmK (BAA_2522), UniProt C3PA65, EC 2.7.1.170
  1,6-anhydro-N-acetyl-beta-muramate + ATP + H2O = N-acetyl-D-muramate 6-phosphate + ADP + H(+) [RHEA:24952]
  Function: Catalyzes the specific phosphorylation of 1,6-anhydro-N-acetylmuramic acid (anhMurNAc) with the simultaneous cleavage of the 1,6-anhydro ring, generating MurNAc-6-P. Is required for the utilization of anhMurNAc either imported from the medium or derived from its own cell wall murein, and thus plays a role in cell wall recycling.
  Evidence for the pathway: by sequence model
